# baiA (3alpha-hydroxysteroid dehydrogenase, A7B3K3), Ruminococcus gnavus ATCC 29149

Lipid metabolism enzyme curated in SwissLipids (SLP:000001340). Curated reactions: 7.

- deoxycholate + NADP+ => NADPH + 12alpha-hydroxy-3-oxo-5beta-cholan-24-oate + H+ [RHEA:47481]
- 12alpha-hydroxy-3-oxo-5beta-cholan-24-oate + NADPH + H(+) => deoxycholate + NADP(+) [RHEA:47482]
- NAD+ + deoxycholate => NADH + 12alpha-hydroxy-3-oxo-5beta-cholan-24-oate + H+ [RHEA:47485]
- 12alpha-hydroxy-3-oxo-5beta-cholan-24-oate + NADH + H(+) => deoxycholate + NAD(+) [RHEA:47486]
- lithocholate + NADP+ => NADPH + H+ + 3-oxo-5beta-cholan-24-oate [RHEA:47497]
- NADP+ + cholate => NADPH + H+ + 7alpha,12alpha-dihydroxy-3-oxo-5beta-cholan-24-oate [RHEA:47501]
- chenodeoxycholate + NADP+ => NADPH + H+ + 7alpha-hydroxy-3-oxo-5beta-cholan-24-oate [RHEA:47505]